Exchange protein directly activated by cAMP 2 (Rap guanine nucleotide exchange factor 4, RAPGEF4, UniProt Q8WZA2)

Organism: Homo sapiens

Regulation:
cAMP activates (+) Exchange protein directly activated by cAMP 2
Exchange protein directly activated by cAMP 2 activates (+) Regulating synaptic membrane exocytosis protein 2

Function:
Guanine nucleotide exchange factor (GEF) for RAP1A, RAP1B and RAP2A small GTPases that is activated by binding cAMP. Seems not to activate RAB3A. Involved in cAMP-dependent, PKA- independent exocytosis through interaction with RIMS2